The Prenylated Rab Acceptor Protein 1 (PRA1) Family (TC 9.A.49)
============================================================

Transporter Classification Database family. Class 9: Incompletely Characterized Transport Systems; subclass 9.A: Recognized transporters of unknown biochemical mechanism.

PRA1 domain family, member 2 (PRAF2) is a 19-kDa protein with a prenylated Rab acceptor 1 (PRA1) motif and four TMSs. PRAF2 is highly expressed in the brain and serves as a candidate prognostic marker in neuroblastoma (NB). PRAF2 is related to proteins PRAF1 (PRA1, prenylin, Yip3) and PRAF3 (GTRAP3-18, JWA, Arl6-IP5), both of which are enriched in the brain and implicated in cellular transport and endo/exocytic vesicle trafficking. The distribution and localization of PRAF2 in the mature human brain revealed that in the human cerebellum, the PRAF2 protein is strongly expressed in Purkinje cells and, more moderately, in cells of the molecular and the granular layers (Koomoa et al. 2008; ). In the cerebral cortex, hippocampus and lateral ventricles, PRAF2 can be detected in neuronal cells but not non-neuronal cells. PRAF2 is enriched in synaptic vesicles prepared from rat brains. The expression of PRAF2 in specific regions of the brain including synaptic vesicles suggest a physiological function in participatioin of multiple aspects of synaptic vesicle maturation, transport and signal transmission. Di-arginine and FFAT-like motifs retain a subpopulation of PRA1 at ER-mitochondria membrane contact sites, suggesting that it has a functional role within the ER (Abu Irqeba and Ogilvie 2020).